A mathematical model (Mammalia)

Compartments: cell (size 1) GO:0005623

Rules and equations
- i = {0 if time < 30; otherwise -0.5 + 0.015 * (time - 30)}
- d(v)/dt = 0.04 * v^2 + 5 * v + 140 - u + i
- d(u)/dt = a * (b * v - u)

Parameters
a = 0.2; b = 0.26; c = -65; d = 0; Vthresh = 30; v = -64; u = -16.64

Events
- event_0000001: when v > Vthresh, set v = c, u = u + d

This is Izhikevich2004_SpikingNeurons_Class2Excitable (BioModels BIOMD0000000142).

Organism: Mammalia
Publication: PMID 15484883
Annotated as: GO:0019228

This a model from the article:
Which model to use for cortical spiking neurons?
Izhikevich EM. IEEE Trans Neural Netw.2004 Sep;15(5):1063-70. 15484883,
Abstract:
We discuss the biological plausibility and computational efficiency of some of the most useful models of spiking and bursting neurons. We compare their applicability to large-scale simulations of cortical neural networks.
The model is according to the paperWhich Model to Use for Cortical Spiking Neurons? Figure1(H) Class 2 excitable has been reproduced by MathSBML. The ODE and the parameters values are taken from the a paper Simple Model of Spiking NeuronsThe original format of the models are encoded in the MATLAB format existed in the ModelDB with Accession number 39948 Figure1 are the simulation results of the same model with different choices of parameters and different stimulus function or events.a=0.2; b=0.26; c=-65; d=0; V=-64; u=b*V;